A biochemical reaction

Equation:
ATP + L-Erythrulose <=> ADP + Erythrulose 1-phosphate

Compounds:
  ATP (C00002, C10H16N5O13P3)
  ADP (C00008, C10H15N5O10P2)
  L-Erythrulose (C02045, C4H8O4)
  Erythrulose 1-phosphate (C03394, C4H9O7P)

Name of this reaction: ATP:L-erythrulose 4-phosphotransferase
KEGG reaction R11460

Enzymes:
  L-erythrulose 1-kinase (EC 2.7.1.209)

Orthologs:
  L-erythrulose 1-kinase (lerK, K20901)

Cross-references:
  RHEA: 48783
